Relations of Homo sapiens TNRC6A in Comparative Toxicogenomics Database, through Pathway Commons
Gene-to-gene relations here were derived automatically, often by joining two papers through a shared chemical. They need not mean that one gene acts on the other.

TNRC6A has its expression controlled by NOG [PMID 27188386].
TNRC6A has its state changed by AQP7 [PMID 11972053, 32406909]; AQP9 [PMID 11972053, 19341753, 32406909]; AS3MT [PMID 28537708, 32406909]; CTSL [PMID 23968587, 32406909]; GSTO1 [PMID 16930657, 32406909]; PNP [PMID 12928150, 19248796, 32406909]; SLCO1B1 [PMID 16479312, 32406909].
TNRC6A is affected by Manganese [PMID 17175027]; aflatoxin B1 [PMID 27153756, 30157460]; amiodarone [PMID 19774075]; aristolochic acid A [PMID 33212167]; arsenite(3-) [PMID 32406909]; atrazine [PMID 22378314]; benzo[a]pyrene [PMID 30157460]; benzo[a]pyrene diol epoxide I [PMID 19150397, 26238291]; benzo[e]pyrene [PMID 30157460]; cadmium atom [PMID 35301059]; caffeine [PMID 35688186]; cyclosporin A [PMID 19770486, 25562108]; cytarabine [PMID 21198554]; dioxygen [PMID 17175027]; dorsomorphin [PMID 27188386]; formaldehyde [PMID 20655997]; lead diacetate [PMID 22839698]; leflunomide [PMID 28988120]; manganese(II) chloride [PMID 17175027]; methapyrilene [PMID 30157460]; methotrexate [PMID 17400583]; methyl methanesulfonate [PMID 23649840]; paracetamol [PMID 21420995, 33387578]; perfluorooctane-1-sulfonic acid [PMID 27153767]; phenylmercury acetate [PMID 26272509, 27188386].
TNRC6A is affected by valproic acid [PMID 17963808, 19136453, 21427059, 23179753, 25979313, 28001369]; zinc protoporphyrin [PMID 22839698].
TNRC6A is in a complex with G3BP1.